MNXR164193: reaction in the MetaNetX namespace

Reaction: a holo-[PltL prolyl-carrier protein] (MNXM1089766) + pyoluteorin (MNXM1100567) + H2O (WATER) = a 7-(4,5-dichloro-1H-pyrrol-2-yl)-3-hydroxy-5,7-dioxoheptanoyl-[PltL prolyl-carrier protein] (MNXM743998)
Mass and charge balanced.
EC numbers: 3.1.2

The same reaction in each source database:
- MetaCyc RXN-19077: a 7-(4,5-dichloro-1H-pyrrol-2-yl)-3-hydroxy-5,7-dioxoheptanoyl-[PltL prolyl-carrier protein] => pyoluteorin + a holo-[PltL prolyl-carrier protein] + H2O
